Caption: Representation of homocysteine metabolism pathway.
Paper: Severe Crohn’s Disease Manifestations in a Child with Cystathionine β-Synthase Deficiency. Saud Alsahli, et al. ACG Case Rep J. 2018;5:e93. PMC6358571, F1
Pathway figure: Representation of homocysteine metabolism pathway
